# methyloxaloacetate carboxy-lyase (2-oxobutanoate-forming)
KEGG reaction R00995

[Equation]
Methyloxaloacetate <=> 2-Oxobutanoate + CO2

[Compounds]
- CO2 (C00011, CO2)
- 2-Oxobutanoate (C00109, C4H6O3)
- Methyloxaloacetate (C06030, C5H6O5)

[Substrate-product pairs]
- 2-Oxobutanoate / Methyloxaloacetate (RC00097)

[Pathways]
- C5-Branched dibasic acid metabolism (map00660)

[Enzymes]
- oxaloacetate decarboxylase (EC 4.1.1.112)
